Pathway: isopentenyl diphosphate biosynthesis via mevalonate pathway
Organism: Methanococcoides burtonii (strain DSM 6242 / NBRC 107633 / OCM 468 / ACE-M)

Class: Isoprenoid biosynthesis

Member: Phosphomevalonate dehydratase small subunit, gene Mbur_1471, UniProt Q12VZ8, EC 4.2.1.182
  (R)-5-phosphomevalonate => (2E)-3-methyl-5-phosphooxypent-2-enoate + H2O [RHEA:78975]
  Function: Component of a hydro-lyase that catalyzes the dehydration of mevalonate 5-phosphate (MVA5P) to form trans-anhydromevalonate 5-phosphate (tAHMP). Involved in the archaeal mevalonate (MVA) pathway, which provides fundamental precursors for isoprenoid biosynthesis, such as isopentenyl diphosphate (IPP) and dimethylallyl diphosphate (DMAPP).
  Evidence for the pathway: by sequence model
